Copper-exporting P-type ATPase A (copA, b0484, UniProt Q59385)

Organism: Escherichia coli K-12 MG1655
EC: 7.2.2.8
Location: Cell membrane; Multi-pass membrane protein (Probable)
General function: Involved in nucleotide binding
Specific function: Involved in copper export. May also be involved in silver export

Reactions
ADP + Phosphate + 4 Hydrogen ion + Heme + Nickel(2+) + Iron chelate + Taurine + Molybdate + Magnesium + Fe3+ + Potassium + Polyamine + vitamin B12 + Sulfate + glycerol-3-phosphate + Phosphonate + D-Maltose <=> Adenosine triphosphate + 3 Hydrogen ion + Water (R00086; PMID 21988831)
Cu+ + Water + Adenosine triphosphate => Cu+ + Phosphate + ADP + Hydrogen ion
Adenosine triphosphate + Water + Cu(+)(In) => ADP + Inorganic phosphate + Cu(+)(Out)

Metabolites
Adenosine triphosphate; ADP; Copper; Hydrogen ion; Inorganic phosphate; Phosphate; Water

Gene Ontology
Component: cell part; integral to membrane; intrinsic to membrane; membrane; membrane part
Function: adenyl nucleotide binding; adenyl ribonucleotide binding; ATP binding; ATPase activity, coupled to transmembrane movement of ions; ATPase activity, coupled to transmembrane movement of ions, phosphorylative mechanism; binding; catalytic activity; cation binding; cation transmembrane transporter activity; copper ion transmembrane transporter activity; copper-exporting ATPase activity; copper-transporting ATPase activity; di-, tri-valent inorganic cation transmembrane transporter activity; hydrolase activity; hydrolase activity, acting on acid anhydrides; hydrolase activity, acting on acid anhydrides, catalyzing transmembrane movement of substances; inorganic cation transmembrane transporter activity; ion binding; ion transmembrane transporter activity; metal ion binding; metal ion transmembrane transporter activity; nucleoside binding; purine nucleoside binding; substrate-specific transmembrane transporter activity; transmembrane transporter activity; transporter activity
Process: ATP biosynthetic process; cation transport; cellular nitrogen compound metabolic process; establishment of localization; ion transport; metabolic process; metal ion transport; nitrogen compound metabolic process; nucleobase, nucleoside and nucleotide metabolic process; nucleobase, nucleoside, nucleotide and nucleic acid metabolic process; nucleoside phosphate metabolic process; nucleotide metabolic process; purine nucleoside triphosphate biosynthetic process; purine nucleotide biosynthetic process; purine nucleotide metabolic process; purine ribonucleoside triphosphate biosynthetic process; transport

References
PMID 9278503, PMID 11500054, PMID 12351646, PMID 16738553, PMID 11167016, PMID 10639134, PMID 12832075, PMID 9868784